L-lysine degradation VII

Organisms with evidence: not recorded in this copy
Source: MetaCyc
The source copy stores no step order; order and directions below are inferred from shared metabolites.

Identifier: PWY-5311
Pathway class: L-lysine Degradation
Part of: superpathway of L-lysine degradation
Expected taxonomic range: Fungi

Reactions in order:
1. L-lysine + H2O + oxygen => 6-amino-2-oxohexanoate + ammonium + hydrogen peroxide (EC 1.4.3.14; L-LYSINE-OXIDASE-RXN)
   enzyme: L-lysine α-oxidase, gene not recorded (protein L-lysine α-oxidase subunit); cofactors: FAD; inhibited by Zn2+, p-chloromercuribenzoate, Hg2+, Cu2+, Co2+, 6-aminohexanoate, cadaverine, putrescine, 1,6-diaminohexane
2. H+ + 1-piperideine-2-carboxylate + H2O <=> 6-amino-2-oxohexanoate (RXN-8172; spontaneous)
3. 6-amino-2-oxohexanoate + hydrogen peroxide => 5-aminopentanoate + CO2 + H2O (RXN-8243; spontaneous)
   follows step 1
